Organism: Bifidobacterium adolescentis (strain ATCC 15703 / DSM 20083 / NCTC 11814 / E194a)

Sub-pathway: AMP from IMP
Step 1 of 2: Adenylosuccinate synthetase, gene purA (BAD_0067), UniProt A0ZZG5, EC 6.3.4.4
  IMP + L-aspartate + GTP = N(6)-(1,2-dicarboxyethyl)-AMP + GDP + phosphate + 2 H(+) [RHEA:15753]
  Cofactors: Mg(2+)
  Location: Cytoplasm
  Evidence for the pathway: by sequence model

Pathway: AMP biosynthesis via de novo pathway (purine metabolism) in Bifidobacterium adolescentis (strain ATCC 15703 / DSM 20083 / NCTC 11814 / E194a).
